Neutrophil homeostasis enabled by myb Drer
GO-CAM causal activity model. Organism: Danio rerio.

Activities:
1. activity of myb [mutant phenotype: PMID 36300552]
   is causally upstream of or within neutrophil homeostasis [mutant phenotype: PMID 36300552]

2. activity of myb [mutant phenotype: PMID 36300552]
   is causally upstream of or within myeloid cell development [mutant phenotype: PMID 36300552]

Gene products: myb